Curated chemical-gene interactions, Comparative Toxicogenomics Database (part 5 of 18)
Organism: Homo sapiens

- the compound promotes the reaction [Paclitaxel results in increased phosphorylation of BCL2 protein] (PMID 16168113)
- [Estradiol results in increased expression of BCL2 mRNA] which results in increased susceptibility to the compound (PMID 28323900)
- [F3 protein affects the expression of BCL2 protein] which affects the susceptibility to the compound (PMID 18325115)
- [[F3 protein co-treated with F7 protein] results in increased expression of BCL2 protein] which results in decreased susceptibility to the compound (PMID 18325115)
- Folic Acid inhibits the reaction [the compound results in decreased expression of BCL2 mRNA] (PMID 30581319)
- [germacrone results in increased susceptibility to the compound] which results in decreased expression of BCL2 (PMID 29655913)
- GSTA1 protein inhibits the reaction [the compound results in decreased expression of BCL2 protein] (PMID 16890185)
- HIF1A protein affects the reaction [IL6 protein inhibits the reaction [the compound results in decreased expression of BCL2 protein]] (PMID 29341321)
- IFNA1 protein promotes the reaction [the compound results in decreased expression of BCL2 protein] (PMID 17959036)
- IL6 protein inhibits the reaction [the compound results in decreased expression of BCL2 protein] (PMID 29341321)
- Loperamide promotes the reaction [the compound results in decreased expression of BCL2 mRNA] (PMID 34719826)
- Morphine inhibits the reaction [the compound results in decreased expression of BCL2 protein] (PMID 17542780)
- NORAD inhibits the reaction [the compound results in decreased expression of BCL2 protein] (PMID 37406984)
- [Oleanolic Acid results in increased susceptibility to the compound] which affects the expression of BCL2 mRNA (PMID 37345903)
- pluronic block copolymer p85 inhibits the reaction [the compound results in increased expression of BCL2 mRNA] (PMID 15939500)
- PRKAR2B protein inhibits the reaction [TDRG1 protein affects the reaction [the compound results in decreased expression of BCL2 protein]] (PMID 35524977)
- Sirolimus inhibits the reaction [the compound results in increased expression of BCL2 protein] (PMID 15571967)
- Tamoxifen promotes the reaction [the compound results in increased expression of BCL2 mRNA] (PMID 19757172)
- [YAP1 protein promotes the reaction [[the compound co-treated with 2,5,7,8-tetramethyl-2R-(4R,8R,12-trimethyltridecyl)chroman-6-yloxy acetic acid] results in increased expression of TP73 protein]] which results in decreased expression of BCL2 protein (PMID 21214929)
- BCL2A1 protein affects the susceptibility to the compound (PMID 16217747)
- [Tretinoin results in increased expression of BCL2A1 mRNA] which results in decreased susceptibility to the compound (PMID 16572199)
- BCL2L1 protein affects the susceptibility to the compound (PMID 17923112)
- BCL2L1 protein inhibits the reaction [BID protein results in increased susceptibility to the compound] (PMID 15289866)
- BCL2L1 protein inhibits the reaction [Sildenafil Citrate results in increased activity of the compound] (PMID 20884855)
- BCL2L1 protein results in decreased susceptibility to the compound (PMID 11468182, 15781649)
- bisphenol A affects the reaction [the compound affects the expression of BCL2L1 mRNA] (PMID 31470548)
- bisphenol A promotes the reaction [the compound results in increased expression of BCL2L1 protein] (PMID 19270784)
- [Curcumin co-treated with the compound] affects the expression of BCL2L1 mRNA (PMID 15911101)
- the compound promotes the reaction [MAPK14 protein results in decreased expression of BCL2L1 protein] (PMID 16843435)
- Folic Acid inhibits the reaction [the compound results in decreased expression of BCL2L1 mRNA] (PMID 30581319)
- [[[[Hyaluronic Acid binds to CD44 protein] which results in increased expression of and results in increased activity of EP300 protein] which results in increased acetylation of and results in increased activity of CTNNB1 protein] which results in increased expression of BCL2L1 protein] inhibits the reaction [the compound results in increased activity of CASP3 protein] (PMID 19047049)
- [[[[Hyaluronic Acid binds to CD44 protein] which results in increased expression of and results in increased activity of EP300 protein] which results in increased acetylation of and results in increased activity of RELA protein] which results in increased expression of BCL2L1 protein] inhibits the reaction [the compound results in increased activity of CASP3 protein] (PMID 19047049)
- MAP3K20 protein promotes the reaction [the compound results in decreased expression of BCL2L1 protein modified form] (PMID 29105997)
- NFKB1 protein affects the reaction [the compound results in increased expression of BCL2L1 protein] (PMID 17912235)
- pluronic block copolymer p85 inhibits the reaction [the compound results in increased expression of BCL2L1 mRNA] (PMID 15939500)
- Protein Kinase Inhibitors inhibits the reaction [the compound results in decreased expression of BCL2L1 protein] (PMID 29105997)
- Sildenafil Citrate promotes the reaction [the compound results in decreased expression of BCL2L1 protein] (PMID 20884855)
- TP53 protein mutant form affects the reaction [the compound results in increased expression of BCL2L1 protein] (PMID 24816189)
- [2-(4-morpholinyl)-8-phenyl-4H-1-benzopyran-4-one co-treated with the compound] results in decreased phosphorylation of BCL2L11 protein (PMID 20856197)
- BCL2L11 protein affects the susceptibility to [the compound co-treated with methylselenic acid] (PMID 17339365)
- BCL2L11 protein affects the susceptibility to [the compound co-treated with Selenium] (PMID 17339365)
- BCL2L11 protein promotes the reaction [[the compound co-treated with methylselenic acid] results in increased cleavage of and results in increased activity of CASP9 protein] (PMID 17339365)
- BCL2L11 protein promotes the reaction [[the compound co-treated with methylselenic acid] results in increased degradation of PARP1 protein] (PMID 17339365)
- BCL2L11 protein promotes the reaction [[the compound co-treated with Selenium] results in increased cleavage of and results in increased activity of CASP9 protein] (PMID 17339365)
- BCL2L11 protein promotes the reaction [[the compound co-treated with Selenium] results in increased degradation of PARP1 protein] (PMID 17339365)
- [PI103 co-treated with the compound] results in decreased phosphorylation of BCL2L11 protein (PMID 20856197)
- 3-(2,4-dichloro-5-methoxyphenyl)-2-sulfanyl-4(3H)-quinazolinone inhibits the reaction [the compound results in increased expression of BECN1 protein] (PMID 29729358)
- Acetylcysteine inhibits the reaction [the compound results in increased expression of BECN1 protein] (PMID 31563593)
- BECN1 mRNA affects the susceptibility to [Paclitaxel co-treated with Fluorouracil co-treated with the compound co-treated with Cyclophosphamide] (PMID 16896004)
- BECN1 protein affects the susceptibility to the compound (PMID 16718815)
- [the compound co-treated with Resveratrol] results in decreased expression of BECN1 protein (PMID 26969377)
- MitoTEMPO inhibits the reaction [the compound results in increased expression of BECN1 protein] (PMID 29729358)
- 2-(4-morpholinyl)-8-phenyl-4H-1-benzopyran-4-one promotes the reaction [the compound results in increased cleavage of and results in increased activity of and results in increased localization of BID protein] (PMID 20856197)
- BID protein results in increased susceptibility to the compound (PMID 15289866)
- [the compound co-treated with Phellinus linteus extract] results in increased cleavage of BID protein (PMID 16868541)
- the compound results in increased cleavage of and results in increased activity of and results in increased localization of BID protein (PMID 20856197)
- [Indomethacin results in increased cleavage of BID protein] which results in increased susceptibility to the compound (PMID 15812552)
- PI103 promotes the reaction [the compound results in increased cleavage of and results in increased activity of and results in increased localization of BID protein] (PMID 20856197)
- BIK protein results in increased susceptibility to the compound (PMID 16007125)
- [BIN1 protein binds to and results in decreased activity of MYC protein] which results in increased susceptibility to the compound (PMID 21447800)
- BIN1 protein results in increased susceptibility to the compound (PMID 21447800)
- BIRC2 protein affects the susceptibility to the compound (PMID 14666661, 16217747)
- Sirolimus inhibits the reaction [the compound results in increased expression of BIRC2 protein] (PMID 15571967)
- BIRC3 protein affects the susceptibility to the compound (PMID 16217747)
- BIRC3 protein results in decreased susceptibility to the compound (PMID 12926068)
- [Curcumin co-treated with the compound] affects the expression of BIRC3 mRNA (PMID 15911101)
- the compound inhibits the reaction [RELA protein binds to BIRC3 promoter] (PMID 15899819)
- TNF protein inhibits the reaction [the compound results in decreased expression of BIRC3 mRNA] (PMID 15899819)
- alvocidib inhibits the reaction [the compound results in increased expression of and results in increased phosphorylation of BIRC5 protein] (PMID 12517802)
- [Arsenic Trioxide co-treated with the compound co-treated with Magnetite Nanoparticles analog] affects the expression of BIRC5 mRNA (PMID 24738333)
- [Arsenic Trioxide co-treated with the compound co-treated with Magnetite Nanoparticles analog] affects the expression of BIRC5 protein (PMID 24738333)
- BIRC5 protein inhibits the reaction [FOXO3 protein results in increased susceptibility to the compound] (PMID 19211844)
- BIRC5 protein results in decreased susceptibility to the compound (PMID 11911975, 16086872, 16108013)
- deguelin inhibits the reaction [the compound results in increased expression of BIRC5 protein] (PMID 17035597)
- [the compound co-treated with Melatonin] results in decreased expression of BIRC5 protein (PMID 33507000)
- the compound promotes the reaction [DNMT1 protein binds to BIRC5 promoter] (PMID 17124180)
- the compound promotes the reaction [EHMT2 protein binds to BIRC5 promoter] (PMID 17124180)
- the compound promotes the reaction [HDAC1 protein binds to BIRC5 promoter] (PMID 17124180)
- the compound promotes the reaction [Melatonin results in decreased expression of BIRC5 mRNA] (PMID 33507000)
- the compound promotes the reaction [SP1 protein binds to BIRC5 promoter] (PMID 17124180)
- the compound promotes the reaction [TP53 protein binds to BIRC5 promoter] (PMID 17124180)
- the compound results in increased expression of and results in increased phosphorylation of BIRC5 protein (PMID 12517802)
- [Folic Acid co-treated with the compound] results in decreased expression of BIRC5 mRNA (PMID 30581319)
- [FOXO3 protein results in decreased expression of BIRC5 protein] which results in increased susceptibility to the compound (PMID 19211844)
- [gambogic acid co-treated with the compound] affects the expression of BIRC5 protein (PMID 25824409)
- [Oleanolic Acid results in increased susceptibility to the compound] which affects the expression of BIRC5 mRNA (PMID 37345903)
- SB 203580 affects the reaction [[gambogic acid co-treated with the compound] affects the expression of BIRC5 protein] (PMID 25824409)
- TP53 protein affects the reaction [the compound results in decreased expression of BIRC5 protein] (PMID 19363521)
- BMX protein affects the susceptibility to the compound (PMID 21861773)
- BNC1 protein affects the susceptibility to the compound (PMID 16217747)
- [VRK1 protein affects the susceptibility to the compound] which affects the phosphorylation of BOD1L1 protein (PMID 38367682)
- BRF1 protein affects the reaction [the compound results in increased cleavage of CASP3 protein] (PMID 31645432)
- BRWD1-AS2 mRNA affects the susceptibility to the compound (PMID 16044152)
- BTG2 results in increased susceptibility to the compound (PMID 18840609)
- BTG3 mRNA affects the susceptibility to [Paclitaxel co-treated with Fluorouracil co-treated with the compound co-treated with Cyclophosphamide] (PMID 16896004)
- BUB1B protein affects the susceptibility to the compound (PMID 16217747)
- BUB3 protein results in decreased susceptibility to the compound (PMID 24675091)
- [the compound co-treated with Cyclophosphamide] affects the expression of BUB3 mRNA (PMID 16322899)
- CA12 mRNA affects the susceptibility to [Paclitaxel co-treated with Fluorouracil co-treated with the compound co-treated with Cyclophosphamide] (PMID 16896004)
- CACYBP protein results in decreased susceptibility to the compound (PMID 24675091)
- CALD1 mRNA affects the susceptibility to the compound (PMID 16044152)
- [CEBPB protein alternative form results in increased susceptibility to the compound] promotes the reaction [[Bortezomib co-treated with Chloroquine] results in increased expression of and affects the localization of CALR protein] (PMID 30482226)
- [CEBPB protein alternative form results in increased susceptibility to the compound] promotes the reaction [[Bortezomib co-treated with Chloroquine] results in increased expression of CALR mRNA] (PMID 30482226)
- [CEBPB protein alternative form results in increased susceptibility to the compound] promotes the reaction [Bortezomib results in increased expression of and affects the localization of CALR protein] (PMID 30482226)
- [CEBPB protein alternative form results in increased susceptibility to the compound] promotes the reaction [Bortezomib results in increased expression of CALR mRNA] (PMID 30482226)
- [CEBPB protein alternative form results in increased susceptibility to the compound] promotes the reaction [Chloroquine results in increased expression of and affects the localization of CALR protein] (PMID 30482226)
- [CEBPB protein alternative form results in increased susceptibility to the compound] promotes the reaction [Chloroquine results in increased expression of CALR mRNA] (PMID 30482226)
- [CEBPB protein alternative form results in increased susceptibility to the compound] which results in increased expression of CALR mRNA (PMID 30482226)
- [CEBPB protein alternative form results in increased susceptibility to the compound] which results in increased expression of CALR protein (PMID 30482226)
- the compound promotes the reaction [Bortezomib affects the localization of CALR protein] (PMID 30482226)
- the compound promotes the reaction [Chloroquine affects the localization of CALR protein] (PMID 30482226)
- the compound promotes the reaction [[Chloroquine co-treated with Bortezomib] affects the localization of CALR protein] (PMID 30482226)
- the compound promotes the reaction [CARM1 protein binds to ESR1 promoter] (PMID 19351845)
- the compound promotes the reaction [TP53 protein binds to CARM1 protein] (PMID 19351845)
- MAPK1 promotes the reaction [the compound results in increased expression of CASP1 protein modified form] (PMID 24885895)
- benzoylcarbonyl-valyl-aspartyl-valyl-alanyl-aspartyl-fluoromethyl ketone inhibits the reaction [the compound promotes the reaction [CASP2 protein results in increased cleavage of PRKCD protein]] (PMID 15917298)
- benzoylcarbonyl-valyl-aspartyl-valyl-alanyl-aspartyl-fluoromethyl ketone inhibits the reaction [the compound results in increased activity of CASP2 protein] (PMID 15917298)
- CASP2 protein results in increased susceptibility to the compound (PMID 15917298)
- CCAR1 protein affects the reaction [the compound results in increased activity of CASP2 protein] (PMID 30769864)
- the compound promotes the reaction [CASP2 protein results in increased cleavage of PRKCD protein] (PMID 15917298)
- 17-(dimethylaminoethylamino)-17-demethoxygeldanamycin inhibits the reaction [the compound results in increased activity of CASP3 protein] (PMID 17085670)
- 2-(1H-indazol-4-yl)-6-(4-methanesulfonylpiperazin-1-ylmethyl)-4-morpholin-4-ylthieno(3,2-d)pyrimidine promotes the reaction [the compound results in increased activity of CASP3 protein] (PMID 23300809)
- 2-(2-amino-3-methoxyphenyl)-4H-1-benzopyran-4-one inhibits the reaction [the compound results in increased activity of CASP3 protein] (PMID 16843435)
- [2-(2-amino-3-methoxyphenyl)-4H-1-benzopyran-4-one results in decreased activity of MAP2K1 protein] inhibits the reaction [the compound results in increased cleavage of CASP3 protein] (PMID 18594523)
- [2-(2-amino-3-methoxyphenyl)-4H-1-benzopyran-4-one results in decreased activity of MAP2K1 protein] inhibits the reaction [SOD2 protein affects the reaction [the compound results in increased cleavage of CASP3 protein]] (PMID 18594523)
- 2-(4-morpholinyl)-8-phenyl-4H-1-benzopyran-4-one promotes the reaction [the compound results in increased activity of and results in increased localization of CASP3 protein] (PMID 20856197)
- 2-(4-morpholinyl)-8-phenyl-4H-1-benzopyran-4-one promotes the reaction [the compound results in increased cleavage of CASP3 protein] (PMID 20856197)
- 3-methyladenine inhibits the reaction [the compound results in increased expression of CASP3 protein modified form] (PMID 31226464)
- 4-amino-1,8-naphthalimide promotes the reaction [the compound results in increased activity of CASP3 protein] (PMID 15456408)
- 7-monohydroxyethylrutoside inhibits the reaction [the compound results in increased cleavage of and results in increased activity of CASP3 protein] (PMID 17285121)
- Acetylcysteine inhibits the reaction [the compound results in increased cleavage of and results in increased activity of CASP3 protein] (PMID 17542780)
- [Amifostine co-treated with the compound] results in increased activity of CASP3 protein (PMID 15985719)
- [Arsenic Trioxide co-treated with the compound co-treated with Magnetite Nanoparticles analog] affects the expression of CASP3 mRNA (PMID 24738333)
- [Arsenic Trioxide co-treated with the compound co-treated with Magnetite Nanoparticles analog] affects the expression of CASP3 protein (PMID 24738333)
- [Bortezomib co-treated with the compound] results in increased cleavage of CASP3 protein (PMID 33775688)
- Caffeine promotes the reaction [[the compound co-treated with Nocodazole co-treated with Hydroxyurea] results in increased cleavage of CASP3 protein] (PMID 31597699)
- CASP3 protein promotes the reaction [the compound results in increased cleavage of CASP8 protein] (PMID 17013758)
- CASP3 protein promotes the reaction [the compound results in increased cleavage of CASP9 protein] (PMID 17013758)
- CASP3 protein promotes the reaction [Sildenafil Citrate results in increased susceptibility to the compound] (PMID 20155316)
- [CASP8 protein co-treated with CASP3 protein] affects the susceptibility to the compound (PMID 22609468)
- CCAR1 protein affects the reaction [the compound results in increased activity of CASP3 protein] (PMID 30769864)
- CD40LG protein inhibits the reaction [the compound promotes the reaction [CASP3 protein results in increased cleavage of PARP1 protein]] (PMID 16545138)
- CDKN1A protein inhibits the reaction [the compound results in increased activity of CASP3 protein] (PMID 16909308)
- Cotinine inhibits the reaction [the compound results in increased activity of CASP3 protein] (PMID 22687995)
- CUL2 protein affects the reaction [the compound results in increased cleavage of CASP3 protein] (PMID 31645432)
- CUL2 protein affects the reaction [MAF1 protein affects the reaction [the compound results in increased cleavage of CASP3 protein]] (PMID 31645432)
- Decitabine promotes the reaction [the compound results in increased cleavage of and results in increased activity of CASP3 protein] (PMID 17283156)
- Deferoxamine inhibits the reaction [the compound results in increased cleavage of CASP3 protein] (PMID 34126102)
- dinaciclib promotes the reaction [the compound results in increased cleavage of CASP3 protein] (PMID 27378523)
- [dinaciclib results in increased susceptibility to the compound] which results in increased cleavage of CASP3 protein (PMID 27378523)
- the compound affects the cleavage of and affects the activity of CASP3 protein (PMID 18278454)
- [the compound binds to TF protein] which results in increased activity of CASP3 protein (PMID 24998637)
- [the compound co-treated with cordycepin] results in increased cleavage of CASP3 protein (PMID 35186504)
- [the compound co-treated with [dimethyl-4,4'-dimethoxy-5,6,5',6'-dimethylene dioxybiphenyl-2,2'-dicarboxylate co-treated with CASP3 protein]] results in increased activity of CASP3 protein (PMID 16937080)
- [the compound co-treated with FAS protein] results in increased activity of CASP3 protein (PMID 15958570)
- [the compound co-treated with levistolide A] results in increased activity of CASP3 protein (PMID 18358092)
- [the compound co-treated with Melatonin] results in increased expression of CASP3 protein (PMID 20333787)
- [the compound co-treated with Nocodazole co-treated with Hydroxyurea] results in increased cleavage of CASP3 protein (PMID 31597699)
- [the compound co-treated with Paclitaxel co-treated with Fluorouracil] results in increased activity of CASP3 protein (PMID 16168113)
- [the compound co-treated with Paclitaxel] results in increased activity of CASP3 protein (PMID 16168113)
- [the compound co-treated with Phellinus linteus extract] results in increased cleavage of and results in increased activity of CASP3 protein (PMID 16868541)
- [the compound co-treated with piperlongumine] results in increased cleavage of CASP3 protein (PMID 30611789)
- [the compound co-treated with Verapamil] results in increased activity of CASP3 protein (PMID 18358092)
- the compound promotes the reaction [2-(1H-indazol-4-yl)-6-(4-methanesulfonylpiperazin-1-ylmethyl)-4-morpholin-4-ylthieno(3,2-d)pyrimidine results in increased activity of CASP3 protein] (PMID 23300809)
- the compound promotes the reaction [Bortezomib results in increased cleavage of CASP3 protein] (PMID 30482226)
- the compound promotes the reaction [CASP3 protein results in increased cleavage of PARP1 protein] (PMID 16545138)
- the compound promotes the reaction [[Chloroquine co-treated with Bortezomib] results in increased cleavage of CASP3 protein] (PMID 30482226)
- the compound promotes the reaction [Chloroquine results in increased cleavage of CASP3 protein] (PMID 30482226)
- the compound results in increased cleavage of and results in increased activity of CASP3 protein (PMID 15897917, 16024631, 16890185)
- the compound results in increased phosphorylation of and results in increased activity of CASP3 protein (PMID 16937080)
- F3 protein affects the reaction [the compound affects the cleavage of and affects the activity of CASP3 protein] (PMID 18278454)
- F3 protein affects the reaction [the compound results in increased cleavage of and results in increased activity of CASP3 protein] (PMID 18246814)
- [germacrone results in increased susceptibility to the compound] which results in increased activity of CASP3 protein (PMID 29655913)
- ginkgolide B inhibits the reaction [the compound results in increased cleavage of CASP3 protein] (PMID 26775663)
- ginsenoside Rg1 promotes the reaction [the compound results in increased expression of CASP3 mRNA] (PMID 34783124)
- GPX1 protein inhibits the reaction [the compound results in increased activity of CASP3 protein] (PMID 11502879)
- GSTA1 protein inhibits the reaction [the compound results in increased cleavage of and results in increased activity of CASP3 protein] (PMID 16890185)
- H2AX protein affects the reaction [the compound results in increased activity of CASP3 protein] (PMID 30769864)
- HFE protein inhibits the reaction [the compound results in increased activity of CASP3 protein] (PMID 16823846)
- IFNA1 protein promotes the reaction [the compound results in increased cleavage of CASP3 protein] (PMID 17959036)
- [Indomethacin co-treated with the compound] results in increased activity of CASP3 protein (PMID 15812552)
- KLF5 protein inhibits the reaction [the compound results in increased cleavage of CASP3 protein] (PMID 32173973)
- LIG4 protein affects the reaction [the compound results in increased activity of CASP3 protein] (PMID 18508926)
- MAF1 protein affects the reaction [the compound results in increased cleavage of CASP3 protein] (PMID 31645432)
- MAP3K20 protein promotes the reaction [the compound results in increased expression of CASP3 protein modified form] (PMID 29105997)
- Morphine inhibits the reaction [the compound results in increased cleavage of and results in increased activity of CASP3 protein] (PMID 17542780)
- MT3 protein inhibits the reaction [the compound results in increased activity of CASP3 protein] (PMID 19767621)
- NORAD inhibits the reaction [the compound results in increased expression of CASP3 protein] (PMID 37406984)
- NOTCH1 protein mutant form inhibits the reaction [Caffeine promotes the reaction [[the compound co-treated with Nocodazole co-treated with Hydroxyurea] results in increased cleavage of CASP3 protein]] (PMID 31597699)
- [Oleanolic Acid results in increased susceptibility to the compound] which affects the expression of CASP3 mRNA (PMID 37345903)
- palbociclib inhibits the reaction [the compound results in increased activity of CASP3 protein] (PMID 22302033)
- palbociclib inhibits the reaction [the compound results in increased cleavage of CASP3 protein] (PMID 22751436)
- [Pentoxifylline co-treated with the compound] results in increased cleavage of CASP3 protein (PMID 33775688)
- pepstatin inhibits the reaction [the compound results in increased expression of CASP3 protein modified form] (PMID 31226464)
- PI103 promotes the reaction [the compound results in increased activity of CASP3 protein] (PMID 23300809)
- PI103 promotes the reaction [the compound results in increased cleavage of CASP3 protein] (PMID 20856197)
- pluronic block copolymer p85 promotes the reaction [the compound results in increased expression of CASP3 mRNA] (PMID 15939500)
- PQQ Cofactor inhibits the reaction [the compound results in increased expression of CASP3 protein modified form] (PMID 31226464)
- PRKDC protein affects the reaction [the compound results in increased activity of CASP3 protein] (PMID 18508926)
- pyrazolanthrone inhibits the reaction [the compound results in increased activity of CASP3 protein] (PMID 16843435)
- Rifampin inhibits the reaction [the compound results in increased cleavage of CASP3 protein] (PMID 26775663)
- Sildenafil Citrate promotes the reaction [the compound results in increased activity of CASP3 protein] (PMID 20884855)
- Sirolimus promotes the reaction [the compound results in increased activity of CASP3 protein] (PMID 15571967)
- SOD2 protein affects the reaction [the compound results in increased cleavage of CASP3 protein] (PMID 18594523)
- tanshinone affects the reaction [the compound results in increased cleavage of CASP3 protein] (PMID 39267350)
- THBS1 protein inhibits the reaction [the compound results in increased activity of CASP3 protein] (PMID 16962673)
- TMSB4X protein inhibits the reaction [the compound results in increased activity of CASP3 protein] (PMID 16364925)
- TNFRSF10A protein affects the reaction [the compound results in increased activity of CASP3 protein] (PMID 17437844)
- TNFSF10 protein promotes the reaction [the compound results in increased activity of CASP3 protein] (PMID 19106633)
- TP53 gene mutant form inhibits the reaction [the compound results in increased activity of CASP3 protein] (PMID 15578696)
- TP53 protein promotes the reaction [2-(4-morpholinyl)-8-phenyl-4H-1-benzopyran-4-one promotes the reaction [the compound results in increased cleavage of CASP3 protein]] (PMID 20856197)
- TP53 protein promotes the reaction [PI103 promotes the reaction [the compound results in increased cleavage of CASP3 protein]] (PMID 20856197)
- U 0126 promotes the reaction [the compound results in increased cleavage of CASP3 protein] (PMID 15557793)
- Valproic Acid promotes the reaction [the compound results in increased activity of CASP3 protein] (PMID 17088416)
- Vitamin K 3 analog inhibits the reaction [the compound results in increased activity of CASP3 protein] (PMID 29141199)
- Vitamin K 3 analog promotes the reaction [the compound results in increased activity of CASP3 protein] (PMID 29141199)
- Vorinostat promotes the reaction [the compound results in increased cleavage of CASP3 protein] (PMID 20957741)
- Wortmannin promotes the reaction [the compound results in increased cleavage of and results in increased activity of CASP3 protein] (PMID 17935137)
- [Zoledronic Acid co-treated with the compound] results in increased expression of CASP3 protein (PMID 18695136)
- TNFRSF10A protein affects the reaction [the compound results in increased activity of CASP6 protein] (PMID 17437844)
- Cotinine inhibits the reaction [the compound results in increased activity of CASP7 protein] (PMID 22687995)
- [the compound co-treated with Paclitaxel co-treated with Fluorouracil] results in increased activity of CASP7 protein (PMID 16168113)
- the compound inhibits the reaction [Thapsigargin results in increased activity of and results in increased cleavage of CASP7 protein] (PMID 16298333)
- the compound results in increased activity of and results in increased cleavage of CASP7 protein (PMID 16298333)
- the compound results in increased cleavage of and results in increased activity of CASP7 protein (PMID 16024631)
- Folic Acid inhibits the reaction [the compound results in decreased expression of CASP7 mRNA] (PMID 30581319)
- GPX1 protein inhibits the reaction [the compound results in increased activity of CASP7 protein] (PMID 11502879)
- palbociclib inhibits the reaction [the compound results in increased activity of CASP7 protein] (PMID 22302033)
- PI103 promotes the reaction [the compound results in increased activity of CASP7 protein] (PMID 23300809)
- TNFSF10 protein promotes the reaction [the compound results in increased activity of CASP7 protein] (PMID 19106633)
- 2-(4-morpholinyl)-8-phenyl-4H-1-benzopyran-4-one promotes the reaction [the compound results in increased cleavage of CASP8 protein] (PMID 20856197)

Compound: Doxorubicin (MeSH D004317)
